nlrb5 (ZFIN:ZDB-GENE-081015-5)
Organism: Danio rerio
Type: Gene Ontology causal activity model

Other statements:
- nlrb5 (located in cytoplasm) [PMID 24858030]